Dodecane
KEGG compound C08374
Also called: n-Dodecane

## Properties
* Formula: C12H26
* Exact mass: 170.2035
* Mol weight: 170.33

## Classification
* Lipids > FA  Fatty acyls > FA11 Hydrocarbons

## Cross-references
* CAS: 112-40-3
* PubChem: 10570
* LIPIDMAPS: LMFA11000004
* KNApSAcK: C00001248 C00030153
* PDB-CCD: D12[PDBj]
* NIKKAJI: J1.995J
